N-acetylneuraminate biosynthesis in Mus musculus (Mouse)

Class: Amino-sugar metabolism

Member: Bifunctional UDP-N-acetylglucosamine 2-epimerase/N-acetylmannosamine kinase, gene Gne, UniProt Q91WG8, EC 3.2.1.183, 2.7.1.60
  UDP-N-acetyl-alpha-D-glucosamine + H2O => aldehydo-N-acetyl-D-mannosamine + UDP + H(+) [RHEA:30683] PMID:10745088, PMID:11929971
  an N-acyl-D-mannosamine + ATP => an N-acyl-D-mannosamine 6-phosphate + ADP + H(+) [RHEA:23832]
  Regulation: The UDP-N-acetylglucosamine 2-epimerase activity, in contrast to the N-acetylmannosamine kinase activity, exhibits allosteric regulation by cytidine monophosphate-N-acetylneuraminic acid (CMP-Neu5Ac), the end product of neuraminic acid biosynthesis (By similarity). Moreover, the activity is contingent upon the oligomeric state of the enzyme. The monomeric form is inactive, while the dimeric form selectively catalyzes the phosphorylation of N-acetylmannosamine. The hexameric form, on the other hand, demonstrates full proficiency in both enzyme activities (By similarity). Furthermore, the UDP-N-acetylglucosamine 2-epimerase activity is increased by PKC-mediated phosphorylation (PubMed:10745088).
  Location: Cytoplasm, cytosol
  Evidence for the pathway: experimental (PMID:11929971)
Member: N-acylneuraminate-9-phosphatase, gene Nanp, UniProt Q9CPT3, EC 3.1.3.29
  N-acetylneuraminate 9-phosphate + H2O => N-acetylneuraminate + phosphate [RHEA:80839]
  N-glycoloylneuraminate 9-phosphate + H2O => N-glycoloylneuraminate + phosphate [RHEA:83303]
  Cofactors: Mg(2+)
  Regulation: Inhibited by calcium. Inhibited by vanadate, sodium orthovanate and phosphonate.
  Function: Catalyzes the dephosphorylation of N-acylneuraminate 9-phosphate (Neu5Ac-9-P) to sialic acid N-acetylneuraminic acid (Neu5Ac). May also use N-glycoloylneuraminate 9-phosphate as substrate.
